Phentolamine
Rattus norvegicus, Comparative Toxicogenomics Database, MeSH D010646

Interactions in context:
- Phentolamine binds to and results in decreased activity of ADRA2A protein (PMID 8397342)
- Phentolamine inhibits the reaction [POMC results in increased uptake of Magnesium] (PMID 191614)
- Phentolamine inhibits the reaction [Neostigmine results in increased activity of PYGL protein modified form] (PMID 1350317)
- Phentolamine inhibits the reaction [SLC22A3 protein results in increased uptake of 1-Methyl-4-phenylpyridinium] (PMID 12411423)
- SULT1A1 protein results in increased sulfation of Phentolamine (PMID 11181495)
- Phentolamine inhibits the reaction [Lipopolysaccharides results in increased expression of TNF protein] (PMID 11752888)

Effects on cell and tissue processes:
- Phentolamine results in decreased cell population proliferation, in Colon (PMID 407708)
- Phentolamine results in decreased glomerular filtration, in Kidney Glomerulus (PMID 1350673)
- Phentolamine inhibits the reaction [Epinephrine results in increased gluconeogenesis], in Liver (PMID 165683)
- Phentolamine inhibits the reaction [Norepinephrine results in increased gluconeogenesis], in Liver (PMID 165683)
- Phentolamine inhibits the reaction [Phenylephrine results in increased gluconeogenesis], in Liver (PMID 165683)
- [Phentolamine co-treated with Propranolol] inhibits the reaction [Epinephrine results in increased glycogen catabolic process], in Liver (PMID 2989959)
- Phentolamine inhibits the reaction [Epinephrine results in increased glycogen catabolic process], in Liver (PMID 165683, 2989959)
- Phentolamine inhibits the reaction [Neostigmine results in increased glycogen catabolic process], in Liver (PMID 1350317)
- Phentolamine inhibits the reaction [Norepinephrine results in increased glycogen catabolic process], in Liver (PMID 165683)
- Phentolamine inhibits the reaction [Phenylephrine results in increased glycogen catabolic process], in Liver (PMID 165683)
- Phentolamine inhibits the reaction [Norepinephrine inhibits the reaction [Potassium results in increased histamine secretion mediated by immunoglobulin]], in Cerebral Cortex (PMID 2545819)
- Phentolamine inhibits the reaction [ginsenoside Re results in decreased intestine smooth muscle contraction], in Jejunum (PMID 24658813)
- Phentolamine inhibits the reaction [Cholera Toxin results in increased lipid catabolic process], in Epididymis, Adipose Tissue (PMID 1193734)
- Phentolamine inhibits the reaction [Epinephrine results in increased lipid catabolic process], in Epididymis, Adipose Tissue (PMID 1193734)
- Phentolamine inhibits the reaction [Isoproterenol results in increased lipid catabolic process], in Epididymis, Adipose Tissue (PMID 1193734)
- Phentolamine inhibits the reaction [Norepinephrine results in increased lipid catabolic process], in Epididymis, Adipose Tissue (PMID 1193734)
- Phentolamine inhibits the reaction [Theophylline results in increased lipid catabolic process], in Epididymis, Adipose Tissue (PMID 1193734)
- Phentolamine inhibits the reaction [bisphenol A results in decreased peristalsis], in Duodenum (PMID 25884437)
- Phentolamine inhibits the reaction [Dinoprostone results in decreased positive regulation of urine volume], in Cerebral Ventricles (PMID 651014)
- Phentolamine inhibits the reaction [Dinoprostone results in increased positive regulation of urine volume], in Cerebral Ventricles (PMID 651014)
- Phentolamine results in decreased positive regulation of urine volume, in Cerebral Ventricles (PMID 651014)
- Phentolamine results in decreased positive regulation of urine volume, in Urine (PMID 1350673)
- Clonidine inhibits the reaction [Phentolamine results in increased regulation of blood pressure], in Cardiovascular System (PMID 6106541)
- Epinephrine inhibits the reaction [Phentolamine results in decreased regulation of blood pressure], in Carotid Arteries (PMID 16227646)
- Epinephrine inhibits the reaction [Phentolamine results in decreased regulation of blood pressure], in Bone Marrow (PMID 16227646)
- ICI 118551 inhibits the reaction [Phentolamine results in decreased regulation of blood pressure], in Blood Vessels (PMID 2894880)
- Norepinephrine inhibits the reaction [Phentolamine results in decreased regulation of blood pressure], in Carotid Arteries (PMID 16227646)
- Norepinephrine inhibits the reaction [Phentolamine results in decreased regulation of blood pressure], in Bone Marrow (PMID 16227646)
- Pamidronate inhibits the reaction [Epinephrine inhibits the reaction [Phentolamine results in decreased regulation of blood pressure]], in Bone Marrow (PMID 16227646)
- Pamidronate inhibits the reaction [Norepinephrine inhibits the reaction [Phentolamine results in decreased regulation of blood pressure]], in Bone Marrow (PMID 16227646)
- Pentobarbital inhibits the reaction [Phentolamine results in decreased regulation of blood pressure], in Cardiovascular System (PMID 6106541)
- Pentobarbital inhibits the reaction [Phentolamine results in increased regulation of blood pressure], in Cardiovascular System (PMID 6106541)
- [Phentolamine co-treated with AGT protein] results in decreased regulation of blood pressure, in Cardiovascular System (PMID 7127917)
- Phentolamine inhibits the reaction [amezinium results in increased regulation of blood pressure], in Arteries (PMID 7197970)
- Phentolamine inhibits the reaction [Epinephrine results in increased regulation of blood pressure], in Cardiovascular System (PMID 20523)
- Phentolamine inhibits the reaction [N,N-di-n-propyldopamine results in decreased regulation of blood pressure], in Arteries (PMID 7252851)
- Phentolamine inhibits the reaction [Norepinephrine results in increased regulation of blood pressure], in Cardiovascular System (PMID 20523, 6244040)
- Phentolamine inhibits the reaction [Norepinephrine results in increased regulation of blood pressure], in Blood Vessels (PMID 1350673)
- Phentolamine inhibits the reaction [Plant Extracts results in decreased regulation of blood pressure], in Blood Vessels (PMID 15740887)
- Phentolamine inhibits the reaction [Tyramine results in increased regulation of blood pressure], in Cardiovascular System (PMID 6244040)
- Phentolamine results in decreased regulation of blood pressure, in Cardiovascular System (PMID 6106541)
- Phentolamine results in decreased regulation of blood pressure, in Carotid Arteries (PMID 16227646)
- Phentolamine results in decreased regulation of blood pressure, in Bone Marrow (PMID 16227646)
- Phentolamine results in decreased regulation of blood pressure, in Blood Vessels (PMID 1350673, 2894880)
- Phentolamine results in increased regulation of blood pressure, in Cardiovascular System (PMID 6106541)
- Phentolamine results in increased regulation of blood pressure, in Blood Vessels (PMID 8307078)
- [Propranolol co-treated with Phentolamine] results in decreased regulation of blood pressure, in Cardiovascular System (PMID 20523)
- Clonidine inhibits the reaction [Phentolamine results in increased regulation of heart rate], in Heart (PMID 6106541)
- Pentobarbital inhibits the reaction [Phentolamine results in increased regulation of heart rate], in Heart (PMID 6106541)
- Phentolamine inhibits the reaction [Cocaine results in increased regulation of heart rate], in Cardiovascular System (PMID 2314194)
- Phentolamine inhibits the reaction [Pergolide results in decreased regulation of heart rate], in Heart (PMID 6707926)
- Phentolamine results in increased regulation of heart rate, in Heart (PMID 20523, 6106541)
- Propranolol inhibits the reaction [Phentolamine results in increased regulation of heart rate], in Heart (PMID 20523)
- Phentolamine inhibits the reaction [Carbachol results in increased renal sodium excretion], in Cerebral Ventricles (PMID 21732)
- Phentolamine inhibits the reaction [Furosemide results in increased renal sodium excretion], in Urine (PMID 1350673)
- Phentolamine inhibits the reaction [Norepinephrine results in increased renal sodium excretion], in Cerebral Ventricles (PMID 21732)
- Phentolamine inhibits the reaction [Cocaine results in increased vasoconstriction], in Carotid Arteries (PMID 10433872)
- Phentolamine inhibits the reaction [Norepinephrine results in increased vasoconstriction], in Kidney, Blood Vessels (PMID 2441189)
- Phentolamine results in decreased vasoconstriction, in Masseter Muscle, Blood Vessels (PMID 17537835)
- Phentolamine results in increased vasoconstriction, in Leg, Blood Vessels (PMID 94629)
- Phentolamine results in increased vasoconstriction, in Gastric Mucosa (PMID 47292)
- Phentolamine results in decreased vasodilation, in Muscle, Skeletal, Blood Vessels (PMID 3598052)
- Phentolamine results in increased vasodilation, in Gastric Mucosa (PMID 47292)
